AG 1879
Chlorocebus aethiops, Comparative Toxicogenomics Database, MeSH C412373

Interactions in context:
- AG 1879 inhibits the reaction [Sirolimus results in increased phosphorylation of EGFR protein] (PMID 19151764)
- AG 1879 inhibits the reaction [Sirolimus results in increased phosphorylation of MAPK1 protein] (PMID 19151764)
- AG 1879 inhibits the reaction [Sirolimus results in increased phosphorylation of MAPK3 protein] (PMID 19151764)
